Organism: Gallus gallus
Source: miRTarBase
Content: experimentally tested microRNA to target interactions; genes are those of the organism named

Repressed targets with strong evidence (1):
- SCNN1A (sodium channel epithelial 1 alpha subunit): Luciferase reporter assay (site CCTTTTTTTTTCACGTGTACATTTCTGATA); PMID 36514049

microRNA: gga-miR-20b-5p
